[3H]CP55940
Type: synthetic organic

Targets:
- CB1 receptor [CNR1] (agonist, full agonist; pKd 8.5-9.4; human; PMID 7775459, 8819477, 8526880, 1718258, 1331766, 8636122)
- CB2 receptor [CNR2] (agonist, full agonist; pKd 8.1-9.7; human; PMID 7565624, 8819477, 8679694, 8636122, 7689702, 8647116)
- GPR55 [GPR55] (agonist; human; PMID 17876302)